MNXR198348: Exchange of 1-Palmitoylglycerophosphocholine

Reaction: 1-hexadecanoyl-sn-glycero-3-phosphocholine (MNXM1107742) [side 1] = 1-hexadecanoyl-sn-glycero-3-phosphocholine (MNXM1107742) [side 2]
Mass and charge balanced. Transport between compartments.

The same reaction in each source database:
- BiGG EX_pcholpalm_hs_e (Exchange of 1-Palmitoylglycerophosphocholine): 1-Palmitoylglycerophosphocholine [model boundary] = 1-Palmitoylglycerophosphocholine [extracellular]
- BiGG PEPALM_HSt1e (Transport of 1-Palmitoylglycerophosphocholine, Vescicular): 1-Palmitoylglycerophosphocholine [cytosol] = 1-Palmitoylglycerophosphocholine [extracellular]
